Nucleotide Salvage Pathway in Pseudomonas aeruginosa PAO1
Subsystem of Published model iMO1056, a genome-scale metabolic model of Pseudomonas aeruginosa PAO1. It holds 52 reactions and 26 genes.
The model file names no subsystems; reactions are grouped by the subsystem or pathway that their identifiers have in BiGG, VMH, KEGG or MetaCyc, so a group may be only a fragment of its pathway.

- AMP + ATP <=> 2 ADP in the cytosol. adenylate kinase (EC 2.7.4.3), encoded by adk.
- AMP + GTP <=> ADP + GDP in the cytosol. guanylate kinase (aMP:gTP) (EC 2.7.4.10, 2.7.4.4), encoded by adk.
- AMP + ITP <=> ADP + IDP in the cytosol. adentylate kinase (ITP), encoded by adk.
- ATP => cAMP + Diphosphate in the cytosol. adenylate cyclase (EC 4.6.1.1), encoded by exoY or cyaA or cyaB.
- AMP + H2O => Adenine + alpha-D-Ribose 5-phosphate in the cytosol. AMP nucleosidase (EC 3.2.2.4), encoded by amn.
- Adenine + H2O + H+ => Hypoxanthine + Ammonium in the cytosol. adenine deaminase (EC 3.5.4.2), encoded by PA0148.
- Hypoxanthine + 5-Phospho-alpha-D-ribose 1-diphosphate => IMP + Diphosphate in the cytosol. hypoxanthine phosphoribosyltransferase (Hypoxanthine) (EC 2.4.2.8), encoded by PA4645.
- H2O + IMP => Inosine + Phosphate in the cytosol. 5'-nucleotidase (IMP) (EC 3.1.3.5, 3.1.3.99), encoded by surE.
- Adenine + 5-Phospho-alpha-D-ribose 1-diphosphate => AMP + Diphosphate in the cytosol. adenine phosphoribosyltransferase (EC 2.4.2.7, 2.4.2.8), encoded by apt.
- Cytosine + H2O + H+ => Ammonium + Uracil in the cytosol. Cytosine deaminase (EC 3.5.4.1), encoded by codA.
- 5-Phospho-alpha-D-ribose 1-diphosphate + Uracil => Diphosphate + UMP in the cytosol. uracil phosphoribosyltransferase (EC 2.4.2.9), encoded by upp or pyrR.
- H2O + UMP => Phosphate + Uridine in the cytosol. 5'-nucleotidase (UMP) (EC 3.1.3.5), encoded by surE.
- ATP + UMP <=> ADP + UDP in the cytosol. UMP kinase (EC 2.7.4.14, 2.7.4.22, 2.7.4.4), encoded by pyrH.
- ATP + CMP <=> ADP + CDP in the cytosol. cytidylate kinase (CMP) (EC 2.7.4.14, 2.7.4.25), encoded by cmk.
- ATP + CDP <=> ADP + CTP in the cytosol. nucleoside-diphosphate kinase (ATP:CDP) (EC 2.7.4.6), encoded by ndk.
- CTP + Reduced thioredoxin => dCTP + H2O + Oxidized thioredoxin in the cytosol. ribonucleoside-triphosphate reductase (CTP) (EC 1.17.4.2), encoded by nrdD.
- dCTP + H2O + H+ => dUTP + Ammonium in the cytosol. dCTP deaminase (EC 3.5.4.13), encoded by PA3480.
- dUTP + H2O => dUMP + H+ + Diphosphate in the cytosol. dUTP diphosphatase (EC 3.6.1.-, 3.6.1.23, 3.6.1.9), encoded by dut.
- dUMP + H2O => Deoxyuridine + Phosphate in the cytosol. 5'-nucleotidase (dUMP) (EC 3.1.3.5, 3.1.3.89), encoded by surE.
- dUMP + 5,10-Methylenetetrahydrofolate => 7,8-Dihydrofolate + dTMP in the cytosol. thymidylate synthase (EC 2.1.1.45), encoded by thyA.
- ATP + dTMP <=> ADP + dTDP in the cytosol. dTMP kinase (EC 2.7.4.12, 2.7.4.13, 2.7.4.9), encoded by tmk.
- ATP + dTDP <=> ADP + dTTP in the cytosol. nucleoside-diphosphate kinase (ATP:dTDP) (EC 2.7.4.6), encoded by ndk.
- dTMP + H2O => Phosphate + Thymidine in the cytosol. 5'-nucleotidase (dTMP) (EC 3.1.3.35, 3.1.3.5, 3.1.3.89), encoded by surE.
- ATP + dUDP <=> ADP + dUTP in the cytosol. nucleoside-diphosphate kinase (ATP:dUDP) (EC 2.7.4.6), encoded by ndk.
- ATP + dCDP <=> ADP + dCTP in the cytosol. nucleoside-diphosphate kinase (ATP:dCDP) (EC 2.7.4.6), encoded by ndk.
- CDP + Reduced thioredoxin => dCDP + H2O + Oxidized thioredoxin in the cytosol. ribonucleoside-diphosphate reductase (CDP) (EC 1.17.4.1), encoded by nrdA and nrdB.
- ATP + dCMP <=> ADP + dCDP in the cytosol. cytidylate kinase (dCMP) (EC 2.7.4.13, 2.7.4.14, 2.7.4.25), encoded by cmk.
- ATP + dAMP <=> ADP + dADP in the cytosol. deoxyadenylate kinase (EC 2.7.4.11, 2.7.4.13, 2.7.4.3), encoded by adk.
- ATP + dADP <=> ADP + dATP in the cytosol. nucleoside-diphosphate kinase (ATP:dADP) (EC 2.7.4.6), encoded by ndk.
- ATP + dGMP <=> ADP + dGDP in the cytosol. deoxyguanylate kinase (dGMP:ATP) (EC 2.7.4.12, 2.7.4.13, 2.7.4.8), encoded by gmk.
- ATP + dGDP <=> ADP + dGTP in the cytosol. nucleoside-diphosphate kinase (ATP:dGDP) (EC 2.7.4.6), encoded by ndk.
- Guanine + 5-Phospho-alpha-D-ribose 1-diphosphate => GMP + Diphosphate in the cytosol. guanine phosphoribosyltransferase (EC 2.4.2.22, 2.4.2.7, 2.4.2.8), encoded by PA4645.
- ATP + GMP <=> ADP + GDP in the cytosol. guanylate kinase (GMP:ATP) (EC 2.7.4.8), encoded by gmk.
- GMP + H2O => Guanosine + Phosphate in the cytosol. 5'-nucleotidase (GMP) (EC 3.1.3.5), encoded by surE.
- ATP + GDP <=> ADP + GTP in the cytosol. nucleoside-diphosphate kinase (ATP:GDP) (EC 2.7.4.6), encoded by ndk.
- ATP + UDP <=> ADP + UTP in the cytosol. nucleoside-diphosphate kinase (ATP:UDP) (EC 2.7.4.6), encoded by ndk.
- Reduced thioredoxin + UTP => dUTP + H2O + Oxidized thioredoxin in the cytosol. ribonucleoside-triphosphate reductase (UTP) (EC 1.17.4.2), encoded by nrdD.
- H2O + Xanthosine 5'-phosphate => Phosphate + Xanthosine in the cytosol. 5'-nucleotidase (XMP) (EC 3.1.3.5), encoded by surE.
- dCMP + H2O => Deoxycytidine + Phosphate in the cytosol. 5'-nucleotidase (dCMP) (EC 3.1.3.5, 3.1.3.89), encoded by surE.
- CMP + H2O => Cytidine + Phosphate in the cytosol. 5'-nucleotidase (CMP) (EC 3.1.3.5, 3.1.3.91), encoded by surE.
- dAMP + H2O => Deoxyadenosine + Phosphate in the cytosol. 5'-nucleotidase (dAMP) (EC 3.1.3.5, 3.1.3.89), encoded by surE.
- Deoxyadenosine + H2O + H+ => Deoxyinosine + Ammonium in the cytosol. Deoxyadenosine deaminase (EC 3.5.4.4), encoded by PA0148.
- AMP + H2O => Adenosine + Phosphate in the cytosol. 5'-nucleotidase (AMP) (EC 3.1.3.5), encoded by surE.
- Adenosine + H2O + H+ => Inosine + Ammonium in the cytosol. Adenosine deaminase (EC 3.5.4.4), encoded by PA0148.
- Adenosine + ATP => ADP + AMP + H+ in the cytosol. adenosine kinase (EC 2.7.1.20, 2.7.1.74), encoded by rbsK.
- dGMP + H2O => Deoxyguanosine + Phosphate in the cytosol. 5'-nucleotidase (dGMP) (EC 3.1.3.5, 3.1.3.89), encoded by surE.
- GTP + H2O => Guanosine + Inorganic triphosphate in the cytosol. Nucleoside triphosphate tripolyhydrolase, encoded by dgt or PA3043.
- ADP + Reduced thioredoxin => dADP + H2O + Oxidized thioredoxin in the cytosol. ribonucleoside-diphosphate reductase (ADP) (EC 1.17.4.1), encoded by nrdA and nrdB.
- GDP + Reduced thioredoxin => dGDP + H2O + Oxidized thioredoxin in the cytosol. ribonucleoside-diphosphate reductase (GDP) (EC 1.17.4.1), encoded by nrdA and nrdB.
- Reduced thioredoxin + UDP => dUDP + H2O + Oxidized thioredoxin in the cytosol. ribonucleoside-diphosphate reductase (UDP) (EC 1.17.4.1), encoded by nrdA and nrdB.
- ATP + Reduced thioredoxin => dATP + H2O + Oxidized thioredoxin in the cytosol. ribonucleoside-triphosphate reductase (ATP) (EC 1.17.4.2), encoded by nrdD.
- GTP + Reduced thioredoxin => dGTP + H2O + Oxidized thioredoxin in the cytosol. ribonucleoside-triphosphate reductase (GTP) (EC 1.17.4.2), encoded by nrdD.